A KEGG ortholog group

## Pathways
MAPK signaling pathway - plant (map04016)

## Functional classification
KEGG Orthology (KO) > Brite Hierarchies > Protein families: genetic information processing > Messenger RNA biogenesis
Messenger RNA biogenesis > Eukaryotic type > mRNA degradation factors > 5'-3' decay > 5' exonucleases

Name of this ortholog: 5'-3' exoribonuclease 4
KEGG ortholog K20553
Symbol: XRN4
EC: 3.1.13.-

## Genes in model organisms
Arabidopsis thaliana (thale cress): XRN4
Oryza sativa japonica (Japanese rice): 4334408

## Cross-references
GO: 0004534

## References
Kastenmayer JP and Green PJ. Novel features of the XRN-family in Arabidopsis: evidence that AtXRN4, one of several orthologs of nuclear Xrn2p/Rat1p, functions in the cytoplasm. Proc Natl Acad Sci U S A 97:13985-90 (2000) doi:10.1073/pnas.97.25.13985
